Lectin mannose binding 1 (gene lman1, UniProt Q8MJ82, BMDBP01902)

Organism: Bos taurus
Type: enzyme

Associated metabolites
D-Mannose